microRNA 210
KEGG ortholog K17178
Symbol: MIR210

Pathways
MicroRNAs in cancer (map05206)

Functional classification
KEGG Orthology (KO) > Brite Hierarchies > Protein families: signaling and cellular processes > Exosome
KEGG Orthology (KO) > Brite Hierarchies > RNA family > Non-coding RNAs
Exosome > Exosomal RNA > Exosomal RNA of renal carcinoma cells
Exosome > Exosomal RNA > Exosomal RNA of pancreatic cancer cells
Exosome > Exosomal RNA > Exosomal RNA of lung cancer cells
Non-coding RNAs > Other eukaryotic RNA > Micro RNA

Genes in model organisms
Homo sapiens (human): MIR210
Mus musculus (house mouse): Mir210
Drosophila melanogaster (fruit fly): mir-210
Rattus norvegicus (rat): Mir210
Danio rerio (zebrafish): mir210

References
Ivan M and Huang X. miR-210: fine-tuning the hypoxic response. Adv Exp Med Biol 772:205-27 (2014) doi:10.1007/978-1-4614-5915-6_10
